Curated chemical-gene interactions, Comparative Toxicogenomics Database
Organism: Homo sapiens

Interactions in context:
- [CYP3A4 protein results in increased metabolism of Lithocholic Acid] which results in increased abundance of the compound (PMID 19487251)
- [CYP3A4 protein results in increased oxidation of Lithocholic Acid] which results in increased chemical synthesis of the compound (PMID 31102695)
- [CYP3A5 protein results in increased oxidation of Lithocholic Acid] which results in increased chemical synthesis of the compound (PMID 31102695)

Effects on cell and tissue processes:
- the compound results in increased negative regulation of cell population proliferation, in Intestine, Large, Cell Line, Tumor (PMID 31102695)
- the compound results in increased negative regulation of cell population proliferation, in Hep G2 Cells (PMID 31102695)

Compound: 3-ketocholanoic acid (MeSH C545376)
